MNXR133011: reaction in the MetaNetX namespace

Reaction: phenylpropanonitrile + H2O = 3-Phenylpropionaldoxim
Mass and charge balanced.
EC numbers: 4.3.1

The same reaction in each source database:
- SABIO-RK 6867: Z-3-Phenylpropionaldoxime = H2O + Z-3-Phenylpropiononitrile
